Pathway figure: 14‐3‐3 proteins in cell signalling pathways and virus infection
Paper: The role of 14‐3‐3 proteins in cell signalling pathways and virus infection. Jiaqi Liu, et al. J Cell Mol Med. 2021 May;25(9):4173-4182. PMC8093981, F1
Possible Homo sapiens genes, matched automatically to the figure's text: CDC25A, CDC25C, TSC2, BAD
Possible Mus musculus genes, matched automatically to the figure's text: gs, Gs, Cdc25a, Cdc25c, Tsc2, Bad, ti

Caption: The main roles of 14‐3‐3 Proteins in cell signalling pathway. A, Regulation of 14‐3‐3 proteins in cell cycle. In G2/M phase, 14‐3‐3 proteins interact with CDC25C, which prevents CDC25C‐mediated interaction between CDK1 and Cyclin, thus blocking the cell cycle in M phase. CDC25C mediated by CHK1 is phosphorylated at Ser216 and binds to 14‐3‐3 proteins, making CDC25C blocked in the cytoplasm and inhibiting the cell cycle. In the G1/S phase, CHK1 kinase phosphorylates CDC25A at Ser178 and Thr507. Then, CDC25A binds to 14‐3‐3 proteins, thereby blocking the activation of the CDK/Cyclin complex, resulting in G1/S phase blockade. 14‐3‐3 proteins can degrade P21 in an ubiquitin‐dependent manner, thereby promoting the G1/S phase of the cell cycle. B, Regulation of 14‐3‐3 proteins in apoptosis. The AKT phosphorylates Ser136 on Bad, and then Bad interacts with 14‐3‐3 proteins, blocking BAD into the cytoplasm and not entering the mitochondria, thereby inhibiting apoptosis. The interaction of ASK1 with 14‐3‐3 proteins after the phosphorylation at Ser996, they form a complex, thereby inhibiting the activity of ASK1 kinase, thereby inhibiting apoptosis. As an anti‐apoptotic factor, 14‐3‐3 proteins interact with FKHRL1, which is phosphorylated at Thr24, to inhibit FKHRL1‐induced apoptosis. C, Regulation of 14‐3‐3 proteins in autophagy. 14‐3‐3 proteins can interact with phosphorylated PRAS40 which is at Ser183 and Ser221 and phosphorylated TSC2 at Ser939, thereby inhibiting the initiation of autophagy. 14‐3‐3 proteins interact with phosphorylated ULK1 at Ser555, blocking the formation of pre‐autophagosomes induced by ULK1, thereby inhibiting cellular autophagy. 14‐3‐3 proteins interact with hVps34 at a phosphorylated site Ser212, and the interaction between them hinders the activity of hVps34. Beclin‐1 is also an important molecule in the formation of autophagosomes. Beclin‐1 interacts with 14‐3‐3 proteins through phosphorylation at Ser234 and Ser295, thereby promoting tumourigenesis by inhibiting autophagy
